MNXR174701: monosaccharide-transporting ATPase

Reaction: H(+) (MNXM1) [side 1] + ADP (MNXM40333) [side 1] + alpha-L-mannose (MNXM41427) [side 1] + phosphate (MNXM9) [side 1] = ATP (MNXM3) [side 1] + alpha-L-mannose (MNXM41427) [side 2] + H2O (WATER) [side 1]
Mass and charge balanced. Transport between compartments.
EC numbers: 3.6.3.17 (Transferred entry: 7.5.2.8)

The same reaction in each source database:
- ModelSEED rxn18379 (monosaccharide-transporting ATPase; 3.6.3.17-RXN.ce.metaexp.CPD-11613_CPD-11613; ATP phosphohydrolase (monosaccharide-importing)): H2O [inside] + ATP [inside] + alpha-L-mannose [outside] = ADP [inside] + Phosphate [inside] + H+ [inside] + alpha-L-mannose [inside]
